# YvcP regulon

Organism: Bacillus clausii KSM-K16
Source: RegPrecise 3
Regulator type: Transcription factor
Regulation mode: activator
Size: 2 genes in 1 operons
Method: comparative genomics reconstruction; positions are relative to the first gene's start codon

Regulated operons:
Operon yvcR-yvcS
  Site: TGACAAA-(2)-TGTAAGC at -108 (score 7)
  yvcR (ABC3229): ABC transporter ATP-binding protein YvcR
  yvcS (ABC3230): ABC transporter permease protein YvcS

Biological process: Bacitracin resistance
Effector: YvcQ, sensor histidine kinase
Regulator family: OmpR
Regulator locus tag: ABC3227
Regulog: YvcP - Bacillales
